Organism: Cupriavidus pinatubonensis (strain JMP 134 / LMG 1197) (Cupriavidus necator (strain JMP 134))

Sub-pathway: (R)-lactate from methylglyoxal
Step 2 of 2: Hydroxyacylglutathione hydrolase, gene gloB (Reut_A2187), UniProt Q46Z82, EC 3.1.2.6
  an S-(2-hydroxyacyl)glutathione + H2O = a 2-hydroxy carboxylate + glutathione + H(+) [RHEA:21864]
  Cofactors: Zn(2+)
  Function: Thiolesterase that catalyzes the hydrolysis of S-D-lactoyl-glutathione to form glutathione and D-lactic acid.
  Evidence for the pathway: by sequence model

Pathway: methylglyoxal degradation (secondary metabolite metabolism) in Cupriavidus pinatubonensis (strain JMP 134 / LMG 1197) (Cupriavidus necator (strain JMP 134)).
